Kinetic measurements of one enzymatic reaction
Staphylococcus aureus: phospho-N-acetylmuramoyl-pentapeptide-transferase (EC 2.7.8.13), mraY (Q5HGP9). Source: On the specificity of phospho-N-acetylmuramyl-pentapeptide translocase. The peptide subunit of uridine diphosphate-N-actylmuramyl-pentapeptide (PMID 4208473).
  - forward direction; rate law Michaelis-Menten; pH 7.8, 25 °C; concentration(UDP-N-acetylmuramoyl-L-alanyl-D-glutamyl-L-lysyl-D-alanine) 1.2e-05 to 0.0006 M, Km(UDP-N-acetylmuramoyl-L-alanyl-D-glutamyl-L-lysyl-D-alanine) 0.0004 M, Vmax 4.833e-12 mol/s

Reaction: Undecaprenyl phosphate + UDP-N-acetylmuramoyl-L-alanyl-D-glutamyl-L-lysyl-D-alanine <-> UMP + Undecaprenyl-diphospho-N-acetylmuramoyl-L-alanyl-D-glutamyl-L-lysyl-D-alanine (SABIO-RK)
MetaNetX Reaction: MNXR133898